# GAETA_ALLOPOLYPLOID/PARENT-MIX5250_COMMONVAR_DN

Organism: Arabidopsis thaliana
Source: PlantGSEA

Down-regulated genes that were nonadditively expressed in allopolyploid line 1200 relative to the 1:1 parent mix--parentmix_5250_FDR_CommonVar (Dataset S5 PubmedID:19274085)

Background Studies in resynthesized Brassica napus allopolyploids indicate that homoeologous chromosome exchanges in advanced generations (S5:6) alter gene expression through the loss and doubling of homoeologous genes within the rearrangements. Rearrangements may also indirectly affect global gene expression if homoeologous copies of gene regulators within rearrangements have differential affects on the transcription of genes in networks. Methodology/Principal Findings We utilized Arabidopsis 70mer oligonucleotide microarrays for exploring gene expression in three resynthesized B. napus lineages at the S0:1 and S5:6 generations as well as their diploid progenitors B. rapa and B. oleracea. Differential gene expression between the progenitors and additive (midparent) expression in the allopolyploids were tested. The S5:6 lines differed in the number of genetic rearrangements, allowing us to test if the number of genes displaying nonadditive expression was related to the number of rearrangements. Estimates using per-gene and common variance ANOVA models indicated that 6¨C15% of 26,107 genes were differentially expressed between the progenitors. Individual allopolyploids showed nonadditive expression for 1.6¨C32% of all genes. Less than 0.3% of genes displayed nonadditive expression in all S0:1 lines and 0.1¨C0.2% were nonadditive among all S5:6 lines. Differentially expressed genes in the polyploids were over-represented by genes differential between the progenitors. The total number of differentially expressed genes was correlated with the number of genetic changes in S5:6 lines under the common variance model; however, there was no relationship using a per-gene variance model, and many genes showed nonadditive expression in S0:1 lines. Conclusions/Significance Few genes reproducibly demonstrated nonadditive expression among lineages, suggesting few changes resulted from a general response to polyploidization. Furthermore, our microarray analysis did not provide strong evidence that homoeologous rearrangements were a determinant of genome-wide nonadditive gene expression. In light of the inherent limitations of the Arabidopsis microarray to measure gene expression in polyploid Brassicas, further studies are warranted

Genes (376):
ABCC5, ACLA-2, ACR7, ACT11, ADCL, AFH1, AGL19, AIL6, ALE1, AMT1;2, APS2, APY1, ARI7, ARP4A, ARR6, ASE2, AT1G05730, AT1G05920, AT1G06090, AT1G06890, AT1G07310, AT1G10780, AT1G11020, AT1G11050, AT1G15180,
AT1G15970, AT1G18070, AT1G18530, AT1G19260, AT1G20130, AT1G22290, AT1G26410, AT1G27350, AT1G28240, AT1G29310, AT1G31710, AT1G34750, AT1G36050, AT1G36280, AT1G36320, AT1G48090, AT1G50110, AT1G50400, AT1G53460, AT1G55030, AT1G56100, AT1G60240, AT1G60400, AT1G61550, AT1G66930,
AT1G72120, AT1G72550, AT1G73430, AT1G73440, AT1G73820, AT1G74280, AT1G74370, AT1G79010, AT1G79060, AT1G79950, AT1G80640, AT1G80690, AT2G01210, AT2G02590, AT2G06500, AT2G10970, AT2G15130, AT2G16200, AT2G17740, AT2G18320, AT2G18570, AT2G19730, AT2G20690, AT2G25250, AT2G26190,
AT2G28540, AT2G28580, AT2G29290, AT2G29300, AT2G30960, AT2G31610, AT2G33550, AT2G34230, AT2G35290, AT2G36980, AT2G38350, AT2G38510, AT2G43140, AT2G43930, AT2G44260, AT3G01130, AT3G01360, AT3G01400, AT3G01810, AT3G03440, AT3G05165, AT3G05250, AT3G06170, AT3G06470, AT3G06680,
AT3G07500, AT3G09700, AT3G12100, AT3G12880, AT3G15180, AT3G15350, AT3G15570, AT3G16370, AT3G16610, AT3G18020, AT3G18350, AT3G18800, AT3G19780, AT3G19800, AT3G21900, AT3G23760, AT3G25700, AT3G27473, AT3G28710, AT3G28720, AT3G29630, AT3G44090, AT3G45440, AT3G46840, AT3G48230,
AT3G48400, AT3G48550, AT3G48760, AT3G49560, AT3G49930, AT3G49970, AT3G50640, AT3G51510, AT3G51530, AT3G51700, AT3G54580, AT3G55900, AT3G61390, AT3G62840, AT4G01920, AT4G03480, AT4G03740, AT4G05060, AT4G08800, AT4G09250, AT4G10540, AT4G10890, AT4G13860, AT4G14090, AT4G16900,
AT4G17480, AT4G17860, AT4G18380, AT4G20150, AT4G21660, AT4G23380, AT4G24090, AT4G25620, AT4G26470, AT4G26770, AT4G27100, AT4G27450, AT4G29930, AT4G30910, AT4G31000, AT4G33230, AT4G33970, AT4G35070, AT4G35270, AT4G37860, AT5G01170, AT5G02350, AT5G02870, AT5G03620, AT5G04010,
AT5G04480, AT5G05320, AT5G05820, AT5G07970, AT5G08780, AT5G10900, AT5G11020, AT5G12340, AT5G13830, AT5G14590, AT5G15080, AT5G15280, AT5G16120, AT5G16730, AT5G16900, AT5G17740, AT5G18630, AT5G20500, AT5G28910, AT5G35400, AT5G35995, AT5G36228, AT5G37290, AT5G37690, AT5G38900,
AT5G40310, AT5G41890, AT5G44350, AT5G44570, AT5G46080, AT5G47440, AT5G49800, AT5G51950, AT5G52010, AT5G52020, AT5G52790, AT5G53990, AT5G54620, AT5G55100, AT5G56050, AT5G57010, AT5G57840, AT5G58980, AT5G59840, AT5G63040, AT5G63100, AT5G63230, AT5G63260, AT5G66050, AT5G67460,
ATB' DELTA, ATRZ-1A, B73, BGLU34, BHLH92, BIR1, BRCA2B, CAC1, CB5-D, CBL2, cdc2cAt, CER2, CKI1, CKX6, COBL1, COBL5, CSLC12, CYCD5;1, CYN, CYP705A6, CYP72A15, CYP83B1, CYP89A9, DAD2, DEL1,
DOGT1, EBF1, EBS1, EC1.4, EIF3G1, emb1974, EMB2453, EMB2763, EMB2771, ERF3, ERF5, EULS3, FACT, FAD2, FANCM, FAR5, FIP1, FLA12, FUT4, GAMMA-H2AX, GFA2, GLIP2, GONST3, GRXS17, GSL03,
GulLO3, GXM2, HAF01, Haspin, HCF244, IBR1, JAL31, JAL33, KAC2, KCS14, LAP6, LBD20, LBD35, LHCB3, LIS, LON1, LOX3, LPA3, LpxA, MAA3, MAP65-5, MAPKKK5, ML5, MSH3, MSI2,
MSRB1, MT2A, MTA, NAI2, NAP5, NAT12, NF-YB10, NF-YC9, NFU4, NFU5, NHX8, NIK3, NIP1, OFP9, ORTHL, PAH2, PDCB1, PGL34, PIL2, PLC2, PME3, PMI1, PMI15, PR-1-LIKE, PRA1.B3,
PRA1.F4, PRE5, PRF3, PRP40C, PTL, PUM2, PUP15, RAB18, RBCS3B, RBOHD, RGF6, RGL3, RGXT3, RHS13, ROP2, ROXY1, RPL24, rpl32, RPN1B, RPT1A, RSH2, SAG101, SAUR22, SBT3.12, SBT3.5,
SCPL13, scpl4, SEOR1, SHV2, SIS3, SMC5, SPY, SR45, SUC8, SULTR3;1, SUVH9, SVR1, TOC1, TOC120, TOM1, TOP1BETA, TRFL3, TUA6, U11/U12-31K, UBP1B, VAB2, VGD1, VIP4, VTI1B, WRKY29,
ZFP7

Authors: Liming Lai and Xijin Ge
Collection: Literature
